An enzyme

Reaction
* pyruvate + CoA + 2 oxidized ferredoxin = acetyl-CoA + CO2 + 2 reduced ferredoxin + 2 H+

Reactions in KEGG
* 2,4-Diamino-6-nitrotoluene <=> 2,4-Diamino-6-hydroxylaminotoluene (R08034)
* 2 Oxidized ferredoxin + 2-Oxobutanoate + CoA <=> 2 Reduced ferredoxin + Propanoyl-CoA + CO2 + 2 H+ (R01199)
* 2 Reduced ferredoxin + Acetyl-CoA + CO2 + 2 H+ <=> 2 Oxidized ferredoxin + Pyruvate + CoA (R01196)

Substrates
* pyruvate; CoA; oxidized ferredoxin

Products
* acetyl-CoA; CO2; reduced ferredoxin; H+

Pathways
* Glycolysis / Gluconeogenesis (map00010)
* Citrate cycle (TCA cycle) (map00020)
* Pyruvate metabolism (map00620)
* Nitrotoluene degradation (map00633)
* Propanoate metabolism (map00640)
* Butanoate metabolism (map00650)
* Methane metabolism (map00680)
* Carbon fixation pathways in prokaryotes (map00720)
* Metabolic pathways (map01100)
* Biosynthesis of secondary metabolites (map01110)
* Microbial metabolism in diverse environments (map01120)

This enzyme is pyruvate synthase (ferredoxin).
EC 1.2.7.1
Class: Oxidoreductases > Acting on the aldehyde or oxo group of donors > With an iron-sulfur protein as acceptor
Systematic name: pyruvate:ferredoxin 2-oxidoreductase (CoA-acetylating)
Also called: pyruvate oxidoreductase (ambiguous); pyruvate synthetase (ambiguous); pyruvate:ferredoxin oxidoreductase; pyruvic-ferredoxin oxidoreductase; 2-oxobutyrate synthase; alpha-ketobutyrate-ferredoxin oxidoreductase; 2-ketobutyrate synthase; alpha-ketobutyrate synthase; 2-oxobutyrate-ferredoxin oxidoreductase; 2-oxobutanoate:ferredoxin 2-oxidoreductase (CoA-propionylating); 2-oxobutanoate:ferredoxin 2-oxidoreductase (CoA-propanoylating); pyruvate synthase

Comment
* Contains thiamine diphosphate and [4Fe-4S] clusters. The enzyme, common in bacteria, archaea, and some algae, catalyses the reversible decarboxylation of pyruvate with the formation of acetyl-CoA. Enzymes from different organisms catalyse the reaction in different directions depending on their metabolic needs. The enzyme also decarboxylates 2-oxobutanoate with lower efficiency, but shows no activity with 2-oxoglutarate. In some organisms ferredoxin may be replaced by the flavin mononucleotide (FMN)-containing flavodoxin under conditions of low iron and high oxygen (cf. EC 1.2.8.1, pyruvate synthase (flavodoxin)). This enzyme is a member of the 2-oxoacid oxidoreductases, a family of enzymes that oxidatively decarboxylate different 2-oxoacids to form their CoA derivatives, and are differentiated based on their substrate specificity. For examples of other members of this family, see EC 1.2.7.3, 2-oxoglutarate synthase and EC 1.2.7.7, 3-methyl-2-oxobutanoate dehydrogenase (ferredoxin).

Orthologs
* pyruvate ferredoxin oxidoreductase beta subunit (porB, K00170)
* pyruvate ferredoxin oxidoreductase alpha subunit (porA, K00169)
* pyruvate-ferredoxin/flavodoxin oxidoreductase (por, nifJ, K03737): E. coli ydbK
* pyruvate ferredoxin oxidoreductase delta subunit (porD, K00171)
* 2-oxoisovalerate/pyruvate ferredoxin oxidoreductase gamma subunit (vorG, porG, K00189)
* pyruvate ferredoxin oxidoreductase gamma subunit (porC, porG, K00172)

History
* EC 1.2.7.1 created 1972, modified 2003, modified 2013, modified 2025

References
* Evans MC and Buchanan BB. Photoreduction of ferredoxin and its use in carbon dioxide fixation by a subcellular system from a photosynthetic bacterium. Proc Natl Acad Sci U S A 53:1420-5 (1965) PMID:5217644
* Gehring U and Arnon DI. Purification and properties of  -ketoglutarate synthase from a photosynthetic bacterium. J Biol Chem 247:6963-9 (1972) PMID:4628267
* Uyeda K and Rabinowitz JC. Pyruvate-ferredoxin oxidoreductase. 3. Purification and properties of the enzyme. J Biol Chem 246:3111-9 (1971) PMID:5574389
* Uyeda K and Rabinowitz JC. Pyruvate-ferredoxin oxidoreductase. IV. Studies on the reaction mechanism. J Biol Chem 246:3120-5 (1971) PMID:4324891
* Charon MH et al. Structure and electron transfer mechanism of pyruvate:ferredoxin oxidoreductase. Curr Opin Struct Biol 9:663-9 (1999) PMID:10607667
* Cossu M et al. Structural organization of pyruvate: ferredoxin oxidoreductase from the methanogenic archaeon Methanosarcina acetivorans. Structure 32:1963-1972.e3 (2024) PMID:39265575
* Yakunin AF and Hallenbeck PC. Purification and characterization of pyruvate oxidoreductase from the photosynthetic bacterium Rhodobacter capsulatus. Biochim Biophys Acta 1409:39-49 (1998) PMID:9804883
